Oxalurate (cpd00596) in ModelSEED biochemistry

formula C3H3N2O4, charge -1, mass 131.0; SMILES NC(=O)NC(=O)C(=O)[O-]; InChIKey UWBHMRBRLOJJAA-UHFFFAOYSA-M

Synonyms: (carbamoylamino)(oxo)acetate; 2-(carbamoylamino)-2-oxoacetate; N-carbamoyl-2-oxoglycine; N-carbamoyloxamate; Monooxalylurea; Oxalureate; Oxaluric acid; carbamyl oxamate

KEGG C00802; MetaCyc CPD-389; ChEBI 57824; BiGG oxur

Formed in:
- Carbamoylphosphate + Oxamate <=> Phosphate + Oxalurate (rxn02104, EC 2.1.3.5)
- Ureidoglycolate + NAD-P-OR-NOP <=> H+ + Oxalurate + NADH-P-OR-NOP (rxn20672, EC 1.1.1.154)
- Glyoxalate + Ureidoglycine => Glycine + Oxalurate (rxn21430, EC 2.6.1.112)
- Ureidoglycine + 2-Oxo-carboxylates <=> Oxalurate + L-Amino-Acids (rxn22630)
Consumed in:
- NADH + H+ + Oxalurate => NAD + Ureidoglycolate (rxn02102, EC 1.1.1.154, 1.1.1.350)
- NADPH + H+ + Oxalurate => NADP + Ureidoglycolate (rxn02103, EC 1.1.1.154)